# LexA regulon

Organism: Mycobacterium sp. JLS
Source: RegPrecise 3
Regulator type: Transcription factor
Regulation mode: repressor
Size: 11 genes in 7 operons
Method: comparative genomics reconstruction; positions are relative to the first gene's start codon

Regulated operons:
- recA-recX. Site: TCGAACAGGTGTTCGT at -138 (score 5.2). Genes: recA (Mjls_2134): Recombinase A; recX (Mjls_2135): Regulatory protein RecX.
- splB. Site: TCGAACCTACGTTCGA at 35 (score 5.1). Genes: splB (Mjls_2335): DNA repair photolyase.
- alkB. Site: TCGAACGCGTGTGCGA at -29 (score 5.4). Genes: alkB (Mjls_4657): DNA repair system specific for alkylated DNA.
- dnaE2. Site: TCGAACGCGTGTTCGA at -28 (score 5.7). Genes: dnaE2 (Mjls_1210): DNA polymerase III alpha subunit (EC 2.7.7.7).
- Rv3395c-COG0389. Site: TCGAACATGAGTTCGA at -52 (score 5.5). Genes: Rv3395c (Mjls_1201): Recombinase-like hypothetical protein; COG0389 (Mjls_1202): DNA polymerase-like protein PA0670.
- lexA. Sites: TCGATCAGGTGTTCGA at -139 (score 5.4); TCGAACACATGTTTGA at -48 (score 5.6). Genes: lexA (Mjls_2157): SOS-response repressor and protease LexA (EC 3.4.21.88).
- ruvC-ruvA-ruvB. Site: TCGAACAGGTGTTCTC at -8 (score 4.8). Genes: ruvC (Mjls_2304): Crossover junction endodeoxyribonuclease RuvC (EC 3.1.22.4); ruvA (Mjls_2305): Holliday junction DNA helicase RuvA; ruvB (Mjls_2306): Holliday junction DNA helicase RuvB.

Biological process: SOS response
Effector: DNA damage
Regulator family: LexA
Regulator locus tag: Mjls_2157
Regulog: LexA - Mycobacteriaceae
